lactucin
Sus scrofa, Comparative Toxicogenomics Database, MeSH C516715

Lactucin results in increased expression of mRNA:
- CYP2A19, CYP2D6, CYP2E1 (PMID 24176340)
- HSD3B1, SULT2A1 (PMID 24333270)
